# GATA1 (GATA binding protein 1)

Organism: Homo sapiens
Source: CollecTRI2
Regulator class: DNA-binding transcription factor
Content: signed links from curated resources and from text mining of abstracts (ExTRI2); counts in brackets are statements of an increase or a decrease

Activated targets (185):
- HDAC1: ExTRI2, GEREDB (2 up, 0 down); PMID 19736310
- ABO: ExTRI2 (2 up, 0 down); PMID 25523606, 36654980
- RGS4: ExTRI2; PMID 27746176
- COPS5 (COP9 signalosome subunit 5): ExTRI2, TRRUST, NTNU Curated, Pavlidis2021, DoRothEA_A; PMID 21689417
- MAPK3: ExTRI2; PMID 12750255
- SLC19A1: GEREDB; PMID 16225938
- EPO: ExTRI2, HTRI, TRRUST, TFactS, GEREDB, NTNU Curated, DoRothEA_A (4 up, 5 down); PMID 8677751, 16471262, 8288642
- MS4A2: Pavlidis2021; PMID 24639354
- MIR885: ExTRI2; PMID 32783497
- BIRC5: NTNU Curated; PMID 20101202
- RHAG: TFactS
- HSD3B2: ExTRI2; PMID 30650063
- SLC30A1: ExTRI2; PMID 30122630
- CYBB: ExTRI2, HTRI, TRRUST, SIGNOR, DoRothEA_A (5 up, 0 down); PMID 10734088
- FCER1A: ExTRI2, TRRUST, SIGNOR, NTNU Curated, Pavlidis2021 (12 up, 0 down); PMID 11971001, 24639354, 15967781, 31369572, 26297757, 23534406
- CPOX: ExTRI2, TFactS, GEREDB, NTNU Curated; PMID 16483317, 9168923
- EPB42 (erythrocyte membrane protein band 4.2): ExTRI2, TFactS, NTNU Curated (5 up, 0 down); PMID 10395794, 16800816, 14560005
- ARHGAP18: ExTRI2 (3 up, 0 down); PMID 37171759
- HLA-E: ExTRI2, GEREDB, NTNU Curated (7 up, 0 down); PMID 15226423
- HBA2 (hemoglobin subunit alpha 2): ExTRI2, TRRUST, NTNU Curated (5 up, 0 down); PMID 12609092, 20564185, 21220744, 36399071, 17196618, 8628660, 16524462, 19607874 and 1 more
- MAP1LC3A: ExTRI2; PMID 22025678
- CCR3: ExTRI2, HTRI, TRRUST, GEREDB, NTNU Curated, DoRothEA_A (6 up, 0 down); PMID 21041734, 22217447, 15807893, 23636060, 17917245, 27340386
- RNF38: ExTRI2; PMID 33603481
- TPSB2: ExTRI2; PMID 31533351
- RASSF1: ExTRI2; PMID 29382819
- FLI1: ExTRI2, TRRUST, SIGNOR (4 up, 1 down); PMID 10523830, 23813012, 33717090, 16626682, 30889303, 20586925
- CLDN4: ExTRI2; PMID 34449209
- PBXIP1: ExTRI2, TRRUST; PMID 22187427
- PF4 (platelet factor 4): ExTRI2, TRRUST, GEREDB, NTNU Curated, DoRothEA_A (14 up, 0 down); PMID 12609849, 9874259, 16141689, 8288642, 12732210, 30364711
- LINC01503: ExTRI2 (3 up, 0 down); PMID 34425872
- CD34: ExTRI2 (2 up, 0 down); PMID 35865433, 28418072
- PAH: ExTRI2; PMID 20599406
- CTSE: TFactS; PMID 11322887
- EPOR: ExTRI2, TRRUST, TFactS, GEREDB, NTNU Curated (31 up, 0 down); PMID 16471262, 23577103, 7659529, 8513868, 18469073, 1312671, 1560536, 16274927 and 14 more
- NFIL3: ExTRI2, NTNU Curated (3 up, 0 down); PMID 12023274, 15967790
- TFF3: ExTRI2; PMID 12411321
- GABARAPL2: ExTRI2; PMID 22025678
- SPTA1: SIGNOR (2 up, 0 down); PMID 10037687
- RAPGEF1: ExTRI2; PMID 30567575
- GYPB: ExTRI2, TRRUST, NTNU Curated (4 up, 0 down); PMID 1396593, 8634425
- MIR146B: ExTRI2; PMID 24982425
- ITGB1 (integrin subunit beta 1): ExTRI2; PMID 35674159
- HIF1A: ExTRI2; PMID 22050843
- CREG1: ExTRI2 (3 up, 0 down); PMID 27139506
- ERCC1 (ERCC excision repair 1, endonuclease non-catalytic subunit): ExTRI2, NTNU Curated (4 up, 0 down); PMID 17332341
- CDKN1B: ExTRI2, NTNU Curated; PMID 17016599, 12832487
- AGGF1: ExTRI2, HTRI, TRRUST, SIGNOR, GEREDB, NTNU Curated, DoRothEA_A (9 up, 0 down); PMID 19556247
- TBXA2R: ExTRI2, HTRI, TRRUST, NTNU Curated, DoRothEA_A (2 up, 0 down); PMID 18698092
- INHBB: TFactS
- VAV2: TFactS
- LTBP4: ExTRI2, TRRUST, NTNU Curated; PMID 23741501
- NFE2: ExTRI2, HTRI, TRRUST, DoRothEA_A (3 up, 0 down); PMID 16648487, 20564185, 20351175, 10438528, 29954930, 30889303, 34739188, 17196618 and 1 more
- IGFBP3: ExTRI2; PMID 38169528
- GFI1B: ExTRI2, HTRI, TRRUST, SIGNOR, NTNU Curated, DoRothEA_A (16 up, 1 down); PMID 19522008, 19965638, 20564185, 15280509, 16177182, 20143233, 17420275
- ANK1: ExTRI2; PMID 25533034, 11675336
- PECAM1: ExTRI2, NTNU Curated; PMID 9028949, 8955189
- GATA1: TRRUST, TFactS, SIGNOR, NTNU Curated (5 up, 0 down); PMID 16492768, 17628529, 20542454, 12432220, 8502237, 20216212, 18250154, 8585944
- NOS2: ExTRI2 (2 up, 0 down); PMID 29993142, 25675838
- CDA: ExTRI2, TRRUST, NTNU Curated (4 up, 0 down); PMID 14744791, 15687366, 19260099
- HBB: ExTRI2, HTRI, TRRUST, NTNU Curated, DoRothEA_A (26 up, 1 down); PMID 3243278, 2461328, 15358512, 15833715, 20564185, 12379744, 14695898, 12193659 and 37 more
- NOS1 (nitric oxide synthase 1): ExTRI2; PMID 25043722
- TAC1: ExTRI2, TFactS, GEREDB (3 up, 0 down); PMID 15123623, 17043224
- CCND1: ExTRI2, GEREDB (4 up, 1 down); PMID 17317855, 29954930, 10666199
- TFDP2: ExTRI2; PMID 24607859
- PRG2: ExTRI2, TRRUST, TFactS, NTNU Curated (5 up, 1 down); PMID 10438731, 12202480, 9558404, 34884493
- VEGFA: ExTRI2; PMID 26848522
- APOA1: GEREDB; PMID 9507986
- BACE1: ExTRI2, TRRUST, TFactS, NTNU Curated; PMID 12815710
- BST2: ExTRI2, TRRUST, NTNU Curated (3 up, 0 down); PMID 16249385
- GP1BB: ExTRI2, TRRUST; PMID 8703016, 11418466
- PROC: ExTRI2; PMID 1660464
- ACAT1: ExTRI2; PMID 9514155
- HPRT1: ExTRI2; PMID 32456797
- GP9: TRRUST, SIGNOR, NTNU Curated (5 up, 0 down); PMID 15466856, 11418466, 20564185, 12724402
- ATG4D: ExTRI2; PMID 36481429
- TAC3: ExTRI2, NTNU Curated (4 up, 0 down); PMID 15123623
- ALG1: ExTRI2; PMID 26608959
- HOXB2: ExTRI2, TFactS, NTNU Curated; PMID 20100814, 7876223
- FCGRT: NTNU Curated (3 up, 0 down); PMID 10395650, 11971001, 12217383, 15304324
- TIMP1: ExTRI2, NTNU Curated (4 up, 0 down); PMID 16107690
- EDN1: ExTRI2, NTNU Curated (3 up, 0 down); PMID 2388628, 1370462
- HIPK2 (homeodomain interacting protein kinase 2): TFactS
- FCGR1A: NTNU Curated; PMID 15304324
- GATA3: ExTRI2; PMID 11283251
- KLF13: ExTRI2; PMID 15716005
- TAL1: ExTRI2, TRRUST, TFactS, SIGNOR, GEREDB, NTNU Curated (7 up, 0 down); PMID 8058326, 7632958, 9786909, 7678994, 1396592
- HMGN5: ExTRI2 (2 up, 0 down); PMID 31930127
- GPBAR1 (G protein-coupled bile acid receptor 1): ExTRI2; PMID 26905203
- APP (amyloid beta precursor protein): ExTRI2 (2 up, 0 down); PMID 37052077, 26448035
- CBFA2T3: ExTRI2, NTNU Curated (4 up, 0 down); PMID 22443175
- CCN6: ExTRI2 (2 up, 0 down); PMID 36542956
- OCLN (occludin): ExTRI2; PMID 34449209
- SLC26A3: NTNU Curated; PMID 17761837
- ENPP3: ExTRI2; PMID 35865433
- YWHAB: ExTRI2; PMID 20231293
- SIX2: ExTRI2 (2 up, 0 down); PMID 28842839
- ARHGEF12: ExTRI2; PMID 31467124
- HFE: ExTRI2; PMID 15467009
- MPL: ExTRI2, TRRUST, SIGNOR, NTNU Curated (19 up, 0 down); PMID 15466856, 11012226, 8639837, 9427697, 20586925
- F13A1: TRRUST, TFactS; PMID 10037697, 20100814
- WNK4: NTNU Curated; PMID 18793746
- PLA2G5: ExTRI2 (2 up, 0 down); PMID 36102738
- BTG2: TFactS
- CD274: ExTRI2; PMID 34425872
- GP5: ExTRI2 (3 up, 0 down); PMID 20564185, 12724402, 11418466, 15466856
- ALAS2: ExTRI2, TRRUST, TFactS, NTNU Curated, DoRothEA_A (9 up, 0 down); PMID 23935018, 2050125, 26698166, 8413301, 30670569, 16904069, 33473144, 28123038 and 3 more
- CLDN3: ExTRI2; PMID 34449209
- NBEAL2: ExTRI2, SIGNOR (5 up, 0 down); PMID 28082341
- CPA3: TFactS
- ITGA2B: ExTRI2, TRRUST, SIGNOR (6 up, 0 down); PMID 8408012, 17725493, 8417360, 9209416, 8578459, 15466856, 17127443
- ACKR1 (atypical chemokine receptor 1 (Duffy blood group)): ExTRI2 (2 up, 0 down); PMID 37399221, 30592023
- ABCB10: ExTRI2 (2 up, 0 down); PMID 22240895, 10835348
- CDC6: ExTRI2, TRRUST, NTNU Curated (3 up, 0 down); PMID 22871742
- AHSP: ExTRI2, HTRI, NTNU Curated (4 up, 0 down); PMID 21232177, 16186125, 17069580, 17052927, 21950764
- DCTN6: ExTRI2; PMID 12832487
- MAPK1: ExTRI2; PMID 12750255
- CLDN11: ExTRI2, Pavlidis2021 (2 up, 0 down); PMID 17226765, 29747653
- MIR27A (microRNA 27a): ExTRI2, NTNU Curated; PMID 24049083
- MIR23A: ExTRI2; PMID 23420868
- VWF: ExTRI2 (3 up, 0 down); PMID 35094008, 20426698, 15292068
- CPEB4: ExTRI2; PMID 25220394
- KLF1 (KLF transcription factor 1): ExTRI2, TRRUST, TFactS, SIGNOR, NTNU Curated (10 up, 1 down); PMID 18487511, 20564185, 8195185, 9603943, 29475801, 9584168, 18448565, 10688820 and 4 more
- GABARAP: ExTRI2; PMID 22025678
- BCL2L1: ExTRI2, HTRI, NTNU Curated (15 up, 4 down); PMID 17420275, 10381501, 15967790, 31093285, 28250084, 11042182, 33473144, 23874683 and 1 more
- SFRP4: ExTRI2, GEREDB; PMID 12974383
- BACH1: ExTRI2, TRRUST (2 up, 0 down); PMID 16492768
- HBD: ExTRI2, NTNU Curated (4 up, 0 down); PMID 21220744, 1515647, 36399071, 10087993
- MAFK: TFactS
- GABARAPL1: ExTRI2; PMID 22025678
- CA1: ExTRI2, NTNU Curated (2 up, 0 down); PMID 22609543, 2511043
- CASP3: ExTRI2; PMID 32851429
- TPSG1: ExTRI2; PMID 31533351
- MYB: ExTRI2, NTNU Curated (2 up, 2 down); PMID 12673198, 22157820, 11001896
- SNCA: ExTRI2; PMID 18669654, 25043722
- IL4: ExTRI2, CytReg (4 up, 0 down); PMID 15739164, 21454593, 8052653
- BAX: ExTRI2; PMID 32851429
- STAT1: ExTRI2, GEREDB (3 up, 0 down); PMID 18060035
- MIR199B: ExTRI2; PMID 24608802
- KDM1A: ExTRI2; PMID 33929501
- HBA1: TRRUST, NTNU Curated (3 up, 0 down); PMID 12609092, 20564185, 2233727, 15215894, 8502237, 17196618, 18655188, 1990287
- TXNIP: ExTRI2; PMID 25600403
- FSHR: ExTRI2 (2 up, 0 down); PMID 11451360, 12017540
- MYCBP: ExTRI2 (3 up, 0 down); PMID 12620400
- CCL23: ExTRI2; PMID 28418072
- WT1: ExTRI2, HTRI, TRRUST, GEREDB, NTNU Curated, Pavlidis2021, DoRothEA_A (13 up, 0 down); PMID 19212333, 10360378, 12513776, 8683991, 7890725, 9259412, 9361007, 14531904
- HEBP1 (heme binding protein 1): TFactS
- IL33R: ExTRI2, TRRUST, NTNU Curated (3 up, 2 down); PMID 22865859, 28418072, 35865433
- AMY1A: NTNU Curated (3 up, 0 down); PMID 12620400
- H1-2: TFactS
- NTRK1: ExTRI2 (3 up, 0 down); PMID 28418072, 35865433
- BCL11A (BCL11 transcription factor A): ExTRI2 (2 up, 1 down); PMID 35941187, 32897878, 35922667, 30911135, 20542454
- NPRL3: ExTRI2; PMID 7721747
- CAT: ExTRI2; PMID 9361007
- DICER1: ExTRI2, TRRUST, NTNU Curated (5 up, 0 down); PMID 23426981
- SLC39A8: ExTRI2; PMID 30122630
- HMBS: ExTRI2, GEREDB (3 up, 0 down); PMID 8413301, 2355926, 8385011, 8445949, 2266112, 7858429
- CDKN2D: ExTRI2; PMID 10666199
- CR1: ExTRI2; PMID 37591894
- STK11: ExTRI2; PMID 36481429
- CCL24: ExTRI2, GEREDB (4 up, 0 down); PMID 17917245
- CDKN2C: ExTRI2; PMID 15180862, 12832487
- TPSAB1 (tryptase alpha/beta 1): ExTRI2; PMID 31533351
- ITGAM (integrin subunit alpha M): ExTRI2; PMID 17917245
- GYPA: ExTRI2, NTNU Curated (3 up, 1 down); PMID 14749362, 22160620, 21501595, 22050843, 18844071
- MBP: ExTRI2, NTNU Curated (11 up, 0 down); PMID 10438731, 9558404, 12202480, 12515729
- INHA: ExTRI2, TFactS (2 up, 0 down); PMID 9514155
- PLK2: ExTRI2, NTNU Curated (3 up, 0 down); PMID 22138223
- FCER1G: NTNU Curated (2 up, 0 down); PMID 15967781, 24639354, 16522818
- XG: ExTRI2; PMID 29748255
- HNF1A: ExTRI2; PMID 33603481
- TFR2: ExTRI2; PMID 11535534
- RNASE2: ExTRI2, HTRI (2 up, 0 down); PMID 19279013
- KDR (kinase insert domain receptor): ExTRI2; PMID 11098056
- CDKN1A: ExTRI2, NTNU Curated (4 up, 1 down); PMID 20495378, 14559825, 22871742, 23717580, 21541551, 20559028, 26104856
- IL9: ExTRI2, CytReg, GEREDB (6 up, 0 down); PMID 16650898, 31350354
- GP6: ExTRI2, TRRUST, SIGNOR, NTNU Curated, DoRothEA_A (11 up, 0 down); PMID 12377757, 12359731, 15701720, 15701726
- IL5: ExTRI2, CytReg (2 up, 0 down); PMID 17687519, 36682399
- RORA: ExTRI2 (2 up, 0 down); PMID 36120774
- PKLR: ExTRI2, NTNU Curated; PMID 8449904, 11054094
- GP1BA (glycoprotein Ib platelet subunit alpha): ExTRI2, SIGNOR, NTNU Curated (5 up, 0 down); PMID 17725493, 12724402, 27152938, 16628190
- NR0B2: NTNU Curated; PMID 12842887
- FAS-AS1: ExTRI2; PMID 27067490
- MAP1LC3B: ExTRI2 (2 up, 0 down); PMID 22025678
- ADRA2B: ExTRI2 (6 up, 0 down); PMID 11016926, 10926935, 12356738, 15993847
- ACHE: ExTRI2 (3 up, 0 down); PMID 29675901

Repressed targets (68):
- HBG2 (hemoglobin subunit gamma 2): ExTRI2, SIGNOR (0 up, 4 down); PMID 20395365, 20439494, 18443038
- NANOG (Nanog homeobox): ExTRI2 (0 up, 2 down); PMID 26296469
- AKT1 (AKT serine/threonine kinase 1): ExTRI2; PMID 16024808
- VDR (vitamin D receptor): ExTRI2 (0 up, 2 down); PMID 19721012, 15717311
- PPOX (protoporphyrinogen oxidase): ExTRI2, TRRUST, GEREDB (1 up, 1 down); PMID 18191920, 17364814
- ZNF268 (zinc finger protein 268): ExTRI2, TRRUST, SIGNOR, NTNU Curated (0 up, 7 down); PMID 22235304
- NRBP2 (nuclear receptor binding protein 2): ExTRI2; PMID 35491849
- ZBTB7A (zinc finger and BTB domain containing 7A): ExTRI2; PMID 19853566
- PTGFR (prostaglandin F receptor): TRRUST; PMID 14746914
- TNF (tumor necrosis factor): ExTRI2; PMID 28011169
- HBG1 (hemoglobin subunit gamma 1): ExTRI2, HTRI, TRRUST, SIGNOR, NTNU Curated, DoRothEA_A (17 up, 25 down); PMID 2734104, 2336386, 12609092, 16200778, 20395365, 1688723, 19447160, 21609963 and 29 more
- SERPINA5 (serpin family A member 5): ExTRI2; PMID 9601089
- IL13 (interleukin 13): ExTRI2, CytReg, NTNU Curated, Pavlidis2021 (4 up, 3 down); PMID 15494506, 15229217, 36682399
- RAC1 (Rac family small GTPase 1): ExTRI2; PMID 16024808
- KIT (KIT proto-oncogene, receptor tyrosine kinase): ExTRI2, SIGNOR, GEREDB, NTNU Curated (2 up, 11 down); PMID 27858941, 20405120, 9345037, 16024808, 36447001, 22871742, 7539532, 36868189 and 3 more
- DACH1 (dachshund family transcription factor 1): ExTRI2, TRRUST, NTNU Curated (0 up, 6 down); PMID 22902925
- HES1 (hes family bHLH transcription factor 1): ExTRI2 (0 up, 3 down); PMID 22778136
- IRF3 (interferon regulatory factor 3): ExTRI2 (3 up, 4 down); PMID 28566697, 29511303, 29100282
- CDK6 (cyclin dependent kinase 6): ExTRI2, GEREDB (0 up, 2 down); PMID 12832487
- ITGAV (integrin subunit alpha V): ExTRI2; PMID 12136940
- CCR5 (C-C motif chemokine receptor 5): ExTRI2, GEREDB (1 up, 5 down); PMID 16091457, 10075456
- AMH (anti-Mullerian hormone): ExTRI2 (0 up, 2 down); PMID 10813843
- YWHAZ (tyrosine 3-monooxygenase/tryptophan 5-monooxygenase activation protein zeta): ExTRI2; PMID 33283744
- FUZ (fuzzy planar cell polarity protein): ExTRI2 (1 up, 1 down); PMID 34647328, 12084174, 10691880
- BCL2 (BCL2 apoptosis regulator): ExTRI2 (3 up, 2 down); PMID 10666199, 32851429, 22110660
- LYN (LYN proto-oncogene, Src family tyrosine kinase): ExTRI2; PMID 24407241
- TP53 (tumor protein p53): ExTRI2; PMID 35672450
- CCNA1 (cyclin A1): ExTRI2; PMID 23112860
- MPO (myeloperoxidase): ExTRI2; PMID 9808054
- HOXA10 (homeobox A10): ExTRI2, SIGNOR, NTNU Curated (0 up, 4 down); PMID 17688409
- SULT2A1 (sulfotransferase family 2A member 1): ExTRI2, TRRUST (0 up, 4 down); PMID 22865859
- FAM91A1 (family with sequence similarity 91 member A1): ExTRI2; PMID 27520307
- KEL (Kell metallo-endopeptidase (Kell blood group)): ExTRI2 (1 up, 1 down); PMID 35140839, 7858266, 11336649
- MYH10 (myosin heavy chain 10): ExTRI2 (0 up, 2 down); PMID 34060193
- IL1A (interleukin 1 alpha): CytReg (1 up, 1 down); PMID 22110660
- ZFPM1 (zinc finger protein, FOG family member 1): ExTRI2, TFactS (1 up, 1 down); PMID 15297311, 29954930, 12032776, 14499119
- CDH1 (cadherin 1): ExTRI2 (0 up, 3 down); PMID 25726523
- HEMGN (hemogen): ExTRI2, TRRUST, NTNU Curated, DoRothEA_A (5 up, 3 down); PMID 18599389, 20564185, 16437149, 22705319
- EXOSC8 (exosome component 8): ExTRI2; PMID 25115889
- TNFRSF11B (TNF receptor superfamily member 11b): ExTRI2; PMID 25205203
- CXCR3 (C-X-C motif chemokine receptor 3): ExTRI2; PMID 16091457
- GATA2 (GATA binding protein 2): ExTRI2, TFactS, SIGNOR, GEREDB, NTNU Curated (4 up, 30 down); PMID 12432220, 21853041, 20670937, 19114560, 14695898, 12857954, 29343653, 16963445 and 23 more
- SPTB (spectrin beta, erythrocytic): ExTRI2, NTNU Curated (1 up, 1 down); PMID 10936858, 18586828, 14695898, 15358512, 16877759, 11867748, 28161276
- CBFB (core-binding factor subunit beta): ExTRI2, TRRUST, SIGNOR, NTNU Curated (0 up, 8 down); PMID 19825991
- TUG1 (taurine up-regulated 1): ExTRI2; PMID 31264779
- CSF1R (colony stimulating factor 1 receptor): ExTRI2; PMID 28760770
- CDKN2A (cyclin dependent kinase inhibitor 2A): ExTRI2 (0 up, 2 down); PMID 29954930, 17317855
- NPR1 (natriuretic peptide receptor 1): ExTRI2, GEREDB, NTNU Curated (0 up, 2 down); PMID 16517010, 12095686
- CD80 (CD80 molecule): ExTRI2, GEREDB (0 up, 2 down); PMID 20405120
- HBE1 (hemoglobin subunit epsilon 1): ExTRI2, TRRUST, GEREDB, NTNU Curated (2 up, 5 down); PMID 8423810, 9553070, 7882983, 2017165, 11167015, 2026603, 8887635, 18586828
- CCND2 (cyclin D2): ExTRI2, GEREDB (0 up, 2 down); PMID 12832487
- CEBPA (CCAAT enhancer binding protein alpha): ExTRI2, TRRUST, SIGNOR (0 up, 7 down); PMID 19825991, 33929501
- CD86 (CD86 molecule): ExTRI2, GEREDB (0 up, 2 down); PMID 20405120
- STAT3 (signal transducer and activator of transcription 3): ExTRI2; PMID 15673499
- RUNX1T1 (RUNX1 partner transcriptional co-repressor 1): ExTRI2, SIGNOR, NTNU Curated (4 up, 1 down); PMID 20487545
- C1QA (complement C1q A chain): ExTRI2, NTNU Curated (1 up, 2 down); PMID 22784578
- WDR77 (WD repeat domain 77): ExTRI2 (1 up, 1 down); PMID 27274086
- YBX1 (Y-box binding protein 1): ExTRI2, NTNU Curated (2 up, 2 down); PMID 12646178, 14604279
- HSPA4 (heat shock protein family A (Hsp70) member 4): ExTRI2; PMID 22160620
- PSTPIP2 (proline-serine-threonine phosphatase interacting protein 2): ExTRI2; PMID 24407241
- DYRK3 (dual specificity tyrosine phosphorylation regulated kinase 3): ExTRI2; PMID 15607427
- ITGAX (integrin subunit alpha X): ExTRI2, GEREDB, NTNU Curated (0 up, 3 down); PMID 20405120
- VAV1 (vav guanine nucleotide exchange factor 1): ExTRI2; PMID 16024808
- MYC (MYC proto-oncogene, bHLH transcription factor): ExTRI2, HTRI, NTNU Curated (0 up, 6 down); PMID 19522008, 12832487, 24336126, 22871742, 16492768, 33319407
- CXCL12 (C-X-C motif chemokine ligand 12): ExTRI2; PMID 18206727
- PIGA (phosphatidylinositol glycan anchor biosynthesis class A): ExTRI2, GEREDB (0 up, 2 down); PMID 11568013
- IFNG (interferon gamma): ExTRI2, TRRUST, NTNU Curated (1 up, 1 down); PMID 12836278, 16091457, 17505015
- SPI1 (Spi-1 proto-oncogene): ExTRI2, TRRUST, GEREDB, NTNU Curated (3 up, 11 down); PMID 10753833, 19491391, 27010793, 34225769, 35030198, 22357756, 20405120, 11001896 and 1 more

Targets with no sign in the literature, given a positive sign by the database's default rules (103):
- ZXDC (ZXD family zinc finger C): HTRI; PMID 19735555
- MIMS2 (mitochondrial inner membrane structural 2): ExTRI2; PMID 26968549, 36374104
- HOXA9 (homeobox A9): ExTRI2; PMID 22960594
- EZH1 (enhancer of zeste 1 polycomb repressive complex 2 subunit): ExTRI2; PMID 25578878
- SMAD1 (SMAD family member 1): TRRUST; PMID 22036566
- GPR162 (G protein-coupled receptor 162): HTRI; PMID 19735555
- TCF3 (transcription factor 3): ExTRI2; PMID 27128622
- CD99 (CD99 molecule (Xg blood group)): ExTRI2; PMID 36102098
- JAG1 (jagged canonical Notch ligand 1): ExTRI2; PMID 31897811
- PFKP (phosphofructokinase, platelet): ExTRI2; PMID 11137296
- LYL1 (LYL1 basic helix-loop-helix family member): ExTRI2; PMID 17339418
- IFNB1 (interferon beta 1): ExTRI2; PMID 35644988
- ATP2B4 (ATPase plasma membrane Ca2+ transporting 4): ExTRI2; PMID 34436349
- CCNA2 (cyclin A2): ExTRI2; PMID 25615569
- HSPA1A (heat shock protein family A (Hsp70) member 1A): GEREDB; PMID 16360329
- ESR1 (estrogen receptor 1): ExTRI2, NTNU Curated; PMID 12659635
- PDSS2 (decaprenyl diphosphate synthase subunit 2): ExTRI2; PMID 31783675
- SELP (selectin P): ExTRI2; PMID 26439305
- TEK (TEK receptor tyrosine kinase): ExTRI2; PMID 9837743
- UROS (uroporphyrinogen III synthase): ExTRI2; PMID 11254675
- IL1RN (interleukin 1 receptor antagonist): ExTRI2; PMID 21248262
- TNFRSF10B (TNF receptor superfamily member 10b): NTNU Curated; PMID 15110170
- SEC23B (SEC23 homolog B, COPII component): ExTRI2; PMID 28550189
- SYK (spleen associated tyrosine kinase): ExTRI2; PMID 27152938
- CMTM2 (CKLF like MARVEL transmembrane domain containing 2): ExTRI2; PMID 30321752
- CGB5 (chorionic gonadotropin subunit beta 5): ExTRI2; PMID 6726681
- ALAD (aminolevulinate dehydratase): ExTRI2; PMID 38062963
- SEMG1 (semenogelin 1): TRRUST; PMID 18602691
- PLCG1 (phospholipase C gamma 1): ExTRI2, NTNU Curated; PMID 22390417
- KNG1 (kininogen 1): ExTRI2; PMID 20025925
- RPS19 (ribosomal protein S19): ExTRI2; PMID 26447946
- RAB29 (RAB29, member RAS oncogene family): ExTRI2; PMID 22232350
- ADAMTS8 (ADAM metallopeptidase with thrombospondin type 1 motif 8): ExTRI2; PMID 35743687, 9225423
- HCFC1R1 (host cell factor C1 regulator 1): TRRUST; PMID 22187427
- RB1 (RB transcriptional corepressor 1): ExTRI2; PMID 29262331
- IGKV4-1 (immunoglobulin kappa variable 4-1): ExTRI2; PMID 34113102
- QRSL1 (glutaminyl-tRNA amidotransferase subunit QRSL1): ExTRI2; PMID 8651934, 10523830, 18243117, 10942377, 27235756
- ALCAM (activated leukocyte cell adhesion molecule): ExTRI2; PMID 21126364
- GCLC (glutamate-cysteine ligase catalytic subunit): ExTRI2; PMID 16054171
- BDKRB1 (bradykinin receptor B1): ExTRI2, TRRUST; PMID 10842322
- HMGCS1 (3-hydroxy-3-methylglutaryl-CoA synthase 1): ExTRI2; PMID 33601148
- PRKACB (protein kinase cAMP-activated catalytic subunit beta): ExTRI2; PMID 29069738
- IGHE (immunoglobulin heavy constant epsilon): NTNU Curated; PMID 10395650
- HBZ (hemoglobin subunit zeta): ExTRI2, NTNU Curated; PMID 2403638, 16524462
- STOM (stomatin): ExTRI2; PMID 8825639
- ADCYAP1R1 (ADCYAP receptor type I): ExTRI2; PMID 35593471
- RUNX1 (RUNX family transcription factor 1): TRRUST; PMID 16628190
- GNAS (GNAS complex locus): ExTRI2, TRRUST, GEREDB; PMID 11418466
- ST3GAL5 (ST3 beta-galactoside alpha-2,3-sialyltransferase 5): ExTRI2; PMID 19696073
- SDHC (succinate dehydrogenase complex subunit C): ExTRI2; PMID 34679737
- ERCC6 (ERCC excision repair 6, chromatin remodeling factor): ExTRI2; PMID 16754848
- SEC24A (SEC24 homolog A, COPII component): ExTRI2; PMID 29074889
- XRCC4 (X-ray repair cross complementing 4): ExTRI2; PMID 25096509
- SAR1B (secretion associated Ras related GTPase 1B): ExTRI2; PMID 29074889
- DKC1 (dyskerin pseudouridine synthase 1): ExTRI2; PMID 31413099
- FGF23 (fibroblast growth factor 23): ExTRI2; PMID 15671080
- ACKR2 (atypical chemokine receptor 2): ExTRI2; PMID 18714007, 19039854
- ST8SIA1 (ST8 alpha-N-acetyl-neuraminide alpha-2,8-sialyltransferase 1): ExTRI2; PMID 35168327
- SIGLEC10 (sialic acid binding Ig like lectin 10): ExTRI2; PMID 35075579
- PLEK (pleckstrin): NTNU Curated; PMID 17628529
- MMP13 (matrix metallopeptidase 13): ExTRI2; PMID 23417678
- LMO2 (LIM domain only 2): ExTRI2; PMID 17361224
- VIM (vimentin): ExTRI2; PMID 30138317
- GSAP (gamma-secretase activating protein): ExTRI2; PMID 26448035, 37052077
- TP63 (tumor protein p63): ExTRI2; PMID 26297502
- PLEKHO1 (pleckstrin homology domain containing O1): ExTRI2; PMID 28404913
- WNT2 (Wnt family member 2): ExTRI2; PMID 14533014
- ADCYAP1 (adenylate cyclase activating polypeptide 1): ExTRI2; PMID 35593471
- APEX1 (apurinic/apyrimidinic endodeoxyribonuclease 1): ExTRI2; PMID 10631378
- CA2 (carbonic anhydrase 2): ExTRI2; PMID 28910278
- CLMP (CXADR like cell adhesion molecule): ExTRI2, NTNU Curated; PMID 17620326
- ALAS1 (5'-aminolevulinate synthase 1): ExTRI2; PMID 2050125
- MUC1 (mucin 1, cell surface associated): ExTRI2, TRRUST; PMID 17078870
- LCN2 (lipocalin 2): ExTRI2, NTNU Curated; PMID 9339356
- RNF41 (ring finger protein 41): ExTRI2; PMID 11358394
- SDS (serine dehydratase): ExTRI2; PMID 7957872
- CDK4 (cyclin dependent kinase 4): ExTRI2; PMID 17317855
- IL6 (interleukin 6): NTNU Curated; PMID 20176930
- ADH5 (alcohol dehydrogenase 5 (class III), chi polypeptide): ExTRI2; PMID 1446828
- PTH (parathyroid hormone): ExTRI2, NTNU Curated; PMID 12370121
- HHEX (hematopoietically expressed homeobox): ExTRI2, GEREDB; PMID 15047729
- PRDX5 (peroxiredoxin 5): ExTRI2, NTNU Curated; PMID 22020876
- CYP24A1 (cytochrome P450 family 24 subfamily A member 1): ExTRI2; PMID 2511043
- IRF8 (interferon regulatory factor 8): ExTRI2, NTNU Curated; PMID 20405120
- SLC4A1 (solute carrier family 4 member 1 (Diego blood group)): ExTRI2; PMID 24041784
- SLC13A4 (solute carrier family 13 member 4): ExTRI2; PMID 28955749
- SLC25A37 (solute carrier family 25 member 37): NTNU Curated; PMID 21248200
- DPYSL2 (dihydropyrimidinase like 2): TRRUST; PMID 15207709
- CD19 (CD19 molecule): ExTRI2; PMID 34113102
- USP4 (ubiquitin specific peptidase 4): ExTRI2; PMID 34603025
- BCL2L12 (BCL2 like 12): ExTRI2; PMID 32387119
- FURIN (furin, paired basic amino acid cleaving enzyme): ExTRI2, TRRUST; PMID 12411321, 28947961
- ELAVL1 (ELAV like RNA binding protein 1): ExTRI2; PMID 30138317
- IKZF1 (IKAROS family zinc finger 1): ExTRI2; PMID 23335373
- TNFRSF14 (TNF receptor superfamily member 14): ExTRI2; PMID 15110170
- LAPTM5 (lysosomal protein transmembrane 5): ExTRI2; PMID 30523150
- RGS18 (regulator of G protein signaling 18): ExTRI2; PMID 17339418
- ST3GAL2 (ST3 beta-galactoside alpha-2,3-sialyltransferase 2): ExTRI2; PMID 35168327
- IKZF3 (IKAROS family zinc finger 3): ExTRI2; PMID 34341502
- THPO (thrombopoietin): ExTRI2; PMID 9427697
- LDB1 (LIM domain binding 1): ExTRI2; PMID 22682246
- DMTN (dematin actin binding protein): ExTRI2; PMID 28910278
- GSTP1 (glutathione S-transferase pi 1): ExTRI2, NTNU Curated; PMID 16213016, 14623254, 15313425
